# Phenylketonuria
Organism: Homo sapiens
Source: UniProt keyword, keyword

Members (4):
- GCH1, PAH, PTS, QDPR